Organism: Homo sapiens
Source: CollecTRI2
Regulator class: DNA-binding transcription factor
Content: signed links from curated resources and from text mining of abstracts (ExTRI2); counts in brackets are statements of an increase or a decrease

Activated targets (117):
- ABCA1 (ATP binding cassette subfamily A member 1): NTNU Curated; PMID 19828131
- ABCB1 (ATP binding cassette subfamily B member 1): ExTRI2, GEREDB (8 up, 0 down); PMID 11096091, 23907215
- ACVRL1 (activin A receptor like type 1): ExTRI2; PMID 37196526
- ADIPOQ (adiponectin, C1Q and collagen domain containing): ExTRI2; PMID 28761287
- ADM (adrenomedullin): ExTRI2; PMID 10847587
- AHR (aryl hydrocarbon receptor): ExTRI2, TRRUST (7 up, 2 down); PMID 18540824, 11043581, 14529614, 19380484, 34702270, 11238907, 21781780, 12527811 and 9 more
- AICDA (activation induced cytidine deaminase): ExTRI2; PMID 37143384
- AK6 (adenylate kinase 6): ExTRI2; PMID 32830518
- ALDH3A1 (aldehyde dehydrogenase 3 family member A1): ExTRI2, GEREDB (6 up, 0 down); PMID 9882450, 7828219, 11306047, 9731202, 24519526
- ALDH3A2 (aldehyde dehydrogenase 3 family member A2): ExTRI2; PMID 8634152
- ALOX12 (arachidonate 12-lipoxygenase, 12S type): ExTRI2, GEREDB (3 up, 0 down); PMID 20508969
- AOX1 (aldehyde oxidase 1): ExTRI2; PMID 15664268
- AQP5 (aquaporin 5): ExTRI2; PMID 17108010
- AREG (amphiregulin): ExTRI2 (2 up, 0 down); PMID 22505606
- ATXN3 (ataxin 3): ExTRI2; PMID 15233999
- BCL2 (BCL2 apoptosis regulator): ExTRI2 (3 up, 0 down); PMID 16972789, 25855602, 22223132
- BIRC3 (baculoviral IAP repeat containing 3): ExTRI2; PMID 29229987
- BMPR1A (bone morphogenetic protein receptor type 1A): ExTRI2 (2 up, 0 down); PMID 29664738
- BNIP3 (BCL2 interacting protein 3): ExTRI2, GEREDB (5 up, 0 down); PMID 16972789, 22753893, 22223132
- CA9 (carbonic anhydrase 9): ExTRI2, TRRUST, SIGNOR, GEREDB (6 up, 2 down); PMID 22387692, 19154183, 18506850
- CCL2 (C-C motif chemokine ligand 2): ExTRI2; PMID 22823210
- CCND2 (cyclin D2): ExTRI2; PMID 24204824
- CDKN1A (cyclin dependent kinase inhibitor 1A): ExTRI2, NTNU Curated (6 up, 1 down); PMID 20508969, 28424418, 24599965
- CDKN1B (cyclin dependent kinase inhibitor 1B): ExTRI2, GEREDB (6 up, 2 down); PMID 14523989, 24599965, 21103079
- CDKN2B (cyclin dependent kinase inhibitor 2B): ExTRI2; PMID 24618291
- CLDN1 (claudin 1): ExTRI2; PMID 25904334
- CLDN4 (claudin 4): ExTRI2; PMID 37734479
- COMT (catechol-O-methyltransferase): ExTRI2; PMID 28710019
- CP (ceruloplasmin): ExTRI2; PMID 10777486
- CRY1 (cryptochrome circadian regulator 1): ExTRI2 (2 up, 0 down); PMID 23598442
- CRYAB (crystallin alpha B): ExTRI2; PMID 21494593
- CTDSP1 (CTD small phosphatase 1): ExTRI2; PMID 34079082
- CTSL (cathepsin L): ExTRI2; PMID 22871890
- CXCL12 (C-X-C motif chemokine ligand 12): ExTRI2; PMID 31951966
- CYP1A1 (cytochrome P450 family 1 subfamily A member 1): ExTRI2, TRRUST, TFactS, SIGNOR, NTNU Curated (59 up, 5 down); PMID 22387692, 12376470, 19255421, 19376845, 8631128, 17012224, 9374477, 9717460 and 67 more
- CYP1A2 (cytochrome P450 family 1 subfamily A member 2): ExTRI2, GEREDB (2 up, 0 down); PMID 15664428, 15144902, 22442665, 12032587
- CYP1B1 (cytochrome P450 family 1 subfamily B member 1): ExTRI2, HTRI, TRRUST, SIGNOR, GEREDB, DoRothEA_A (11 up, 4 down); PMID 12801909, 16115918, 19287966, 12376470, 19255421, 19376845, 21742528, 24299737 and 6 more
- CYP21A2 (cytochrome P450 family 21 subfamily A member 2): ExTRI2; PMID 9418899
- CYP27B1 (cytochrome P450 family 27 subfamily B member 1): ExTRI2; PMID 28606467
- CYP2A13 (cytochrome P450 family 2 subfamily A member 13): ExTRI2 (6 up, 0 down); PMID 17466327, 15657367
- CYP2S1 (cytochrome P450 family 2 subfamily S member 1): ExTRI2 (2 up, 0 down); PMID 17277313, 11809848, 16054184
- CYP3A4 (cytochrome P450 family 3 subfamily A member 4): ExTRI2; PMID 15297627, 24353446, 22510778
- CYP4F3 (cytochrome P450 family 4 subfamily F member 3): ExTRI2 (2 up, 0 down); PMID 16129408, 19018768
- DEGS2 (delta 4-desaturase, sphingolipid 2): ExTRI2; PMID 14597763
- DNASE1 (deoxyribonuclease 1): ExTRI2 (2 up, 0 down); PMID 30936483
- EGLN3 (egl-9 family hypoxia inducible factor 3): ExTRI2; PMID 21946855
- EGR1 (early growth response 1): ExTRI2; PMID 10329706
- EPAS1 (endothelial PAS domain protein 1): ExTRI2 (3 up, 0 down); PMID 26388611, 24599965, 25812120
- EPO (erythropoietin): ExTRI2, TRRUST, DoRothEA_A (12 up, 1 down); PMID 8663540, 8089148, 8408001, 10207038, 20631191, 9211913, 11782478, 10679259 and 7 more
- ESR1 (estrogen receptor 1): ExTRI2, TRRUST (3 up, 0 down); PMID 17991765, 12754377, 24299737
- ESR2 (estrogen receptor 2): ExTRI2; PMID 12754377, 17991765
- F7 (coagulation factor VII): ExTRI2; PMID 22402494
- FLG (filaggrin): ExTRI2 (3 up, 0 down); PMID 31683543, 28761287
- FLT1 (fms related receptor tyrosine kinase 1): ExTRI2 (5 up, 0 down); PMID 34665260, 15192019
- GAST (gastrin): ExTRI2; PMID 22593272
- GPR75 (G protein-coupled receptor 75): ExTRI2; PMID 33974269
- GREB1 (growth regulating estrogen receptor binding 1): ExTRI2; PMID 20674540
- GSTK1 (glutathione S-transferase kappa 1): ExTRI2; PMID 36768514
- H2AX (H2A.X variant histone): ExTRI2; PMID 28882572
- HES1 (hes family bHLH transcription factor 1): ExTRI2; PMID 28602625
- HIF1A (hypoxia inducible factor 1 subunit alpha): ExTRI2, TRRUST (10 up, 0 down); PMID 14764593, 26388611, 32961574, 22823210, 21435239, 23359428, 10849651, 9159130 and 1 more
- HK2 (hexokinase 2): ExTRI2; PMID 32793310
- HMOX1 (heme oxygenase 1): ExTRI2, GEREDB (3 up, 2 down); PMID 20819234, 22216371, 11043581, 9038135
- HOMER1 (homer scaffold protein 1): ExTRI2; PMID 30526478
- HSPA1B (heat shock protein family A (Hsp70) member 1B): ExTRI2; PMID 19333137
- IL10 (interleukin 10): ExTRI2; PMID 24101519
- IL1A (interleukin 1 alpha): ExTRI2; PMID 28481916
- INSR (insulin receptor): ExTRI2; PMID 18245813
- JUND (JunD proto-oncogene, AP-1 transcription factor subunit): ExTRI2; PMID 17952121
- KCNJ11 (potassium inwardly rectifying channel subfamily J member 11): ExTRI2; PMID 19141293
- KDR (kinase insert domain receptor): ExTRI2; PMID 11084652, 17342756, 20824203
- LCN2 (lipocalin 2): ExTRI2; PMID 23701109
- LDHA (lactate dehydrogenase A): ExTRI2, DoRothEA_A; PMID 32319143
- LEP (leptin): ExTRI2, TFactS, GEREDB (3 up, 0 down); PMID 12215445
- LMO2 (LIM domain only 2): ExTRI2; PMID 25769544
- LONP1 (lon peptidase 1, mitochondrial): ExTRI2; PMID 28274939
- LPIN1 (lipin 1): ExTRI2; PMID 25744540
- MEMO1 (mediator of cell motility 1): ExTRI2; PMID 27941874
- MIR26B (microRNA 26b): ExTRI2; PMID 34079082
- MMP1 (matrix metallopeptidase 1): ExTRI2 (3 up, 0 down); PMID 32439897, 28481916
- MXI1 (MAX interactor 1, dimerization protein): ExTRI2; PMID 16319523
- MYBL1 (MYB proto-oncogene like 1): ExTRI2; PMID 25769544
- NAMPT (nicotinamide phosphoribosyltransferase): ExTRI2; PMID 23598442
- NDRG1 (N-myc downstream regulated 1): ExTRI2; PMID 16972789
- NFE2L2 (NFE2 like bZIP transcription factor 2): ExTRI2; PMID 24220583
- NOTCH3 (notch receptor 3): ExTRI2; PMID 26838552
- NPAS4 (neuronal PAS domain protein 4): ExTRI2; PMID 15363889
- NQO1 (NAD(P)H quinone dehydrogenase 1): ExTRI2 (4 up, 0 down); PMID 33446631, 14510636, 20088509, 24519526
- OCLN (occludin): ExTRI2; PMID 37734479
- PARP1 (poly(ADP-ribose) polymerase 1): ExTRI2; PMID 12147270
- PDK1 (pyruvate dehydrogenase kinase 1): ExTRI2 (3 up, 0 down); PMID 33446631, 28274939
- PGK1 (phosphoglycerate kinase 1): ExTRI2 (3 up, 0 down); PMID 8702901, 8900415
- PLAU (plasminogen activator, urokinase): ExTRI2; PMID 14567996
- PLAUR (plasminogen activator, urokinase receptor): ExTRI2; PMID 19177204
- PRDM1 (PR/SET domain 1): ExTRI2; PMID 20478695
- PRKDC (protein kinase, DNA-activated, catalytic subunit): ExTRI2; PMID 15272235
- PSMB5 (proteasome 20S subunit beta 5): ExTRI2; PMID 16723119
- PTGS2 (prostaglandin-endoperoxide synthase 2): ExTRI2, GEREDB (4 up, 0 down); PMID 19203995, 29568008
- RGS5 (regulator of G protein signaling 5): ExTRI2; PMID 19564336
- RORA (RAR related orphan receptor A): ExTRI2; PMID 15270719
- S100A4 (S100 calcium binding protein A4): ExTRI2; PMID 20158611, 22981438
- SCARB1 (scavenger receptor class B member 1): ExTRI2 (2 up, 0 down); PMID 37196526
- SDC4 (syndecan 4): ExTRI2; PMID 24558194
- SERPINE1 (serpin family E member 1): ExTRI2, NTNU Curated (8 up, 0 down); PMID 12111005, 26944191, 19302442, 16972789, 14567996
- SLC2A1 (solute carrier family 2 member 1): ExTRI2 (2 up, 0 down); PMID 9724644, 35935045, 17023418
- SLC2A3 (solute carrier family 2 member 3): ExTRI2; PMID 9724644
- SNAI1 (snail family transcriptional repressor 1): ExTRI2; PMID 20158611
- SOD2 (superoxide dismutase 2): ExTRI2; PMID 24220583
- SP1 (Sp1 transcription factor): GEREDB; PMID 20508969
- STAR (steroidogenic acute regulatory protein): ExTRI2; PMID 11595506
- TFF1 (trefoil factor 1): ExTRI2; PMID 24299737, 10619402
- TFRC (transferrin receptor): ExTRI2, TFactS, GEREDB (2 up, 0 down); PMID 10446188
- TIPARP (TCDD inducible poly(ADP-ribose) polymerase): ExTRI2; PMID 12147270
- UGT1A6 (UDP glucuronosyltransferase family 1 member A6): ExTRI2, HTRI, TRRUST, DoRothEA_A; PMID 9466822, 20854796
- VDR (vitamin D receptor): ExTRI2; PMID 8254580
- VEGFA (vascular endothelial growth factor A): ExTRI2, TRRUST, NTNU Curated, DoRothEA_A (44 up, 3 down); PMID 16774940, 19020709, 15930297, 17413038, 18372249, 21814878, 22076197, 22306343 and 40 more
- VEGFD (vascular endothelial growth factor D): ExTRI2 (2 up, 0 down); PMID 35261785

Repressed targets (37):
- AHRR (aryl hydrocarbon receptor repressor): ExTRI2, GEREDB (1 up, 2 down); PMID 19251700, 15664428, 18000031
- ALB (albumin): ExTRI2; PMID 25812120
- ANK1 (ankyrin 1): ExTRI2; PMID 20496369
- AQP3 (aquaporin 3 (Gill blood group)): ExTRI2 (1 up, 2 down); PMID 24726500
- ARNT2 (aryl hydrocarbon receptor nuclear translocator 2): ExTRI2; PMID 21946855, 23599003
- CCNE1 (cyclin E1): ExTRI2, TRRUST, SIGNOR (0 up, 5 down); PMID 21544813
- CDK2 (cyclin dependent kinase 2): ExTRI2, TRRUST, SIGNOR (0 up, 5 down); PMID 21544813
- CIRBP (cold inducible RNA binding protein): ExTRI2; PMID 15075239
- CTSD (cathepsin D): ExTRI2, TRRUST; PMID 9611253, 22235307, 10471301
- CTSK (cathepsin K): ExTRI2 (1 up, 1 down); PMID 18629217
- CXCL8 (C-X-C motif chemokine ligand 8): ExTRI2; PMID 25201625
- FOS (Fos proto-oncogene, AP-1 transcription factor subunit): ExTRI2, TRRUST, SIGNOR (0 up, 5 down); PMID 21544813, 10619402
- FOXK2 (forkhead box K2): ExTRI2; PMID 27773593
- G6PC1 (glucose-6-phosphatase catalytic subunit 1): ExTRI2 (1 up, 1 down); PMID 15767253, 19074414, 16941684
- HDAC9 (histone deacetylase 9): ExTRI2; PMID 22505606
- IL33 (interleukin 33): ExTRI2 (1 up, 1 down); PMID 29672862, 36871457
- IL6 (interleukin 6): ExTRI2, CytReg (1 up, 2 down); PMID 21104991, 20511231, 36993497
- INS (insulin): ExTRI2 (2 up, 1 down); PMID 19141293, 21059654
- IREB2 (iron responsive element binding protein 2): ExTRI2 (1 up, 1 down); PMID 9988751
- JUN (Jun proto-oncogene, AP-1 transcription factor subunit): TRRUST, SIGNOR, GEREDB (1 up, 4 down); PMID 21544813, 20508969
- KRT14 (keratin 14): ExTRI2; PMID 22505606
- LGALS1 (galectin 1): ExTRI2, GEREDB (1 up, 1 down); PMID 20525878
- MAPK14 (mitogen-activated protein kinase 14): ExTRI2; PMID 36429023
- MIR101-1 (microRNA 101-1): GEREDB; PMID 20478051
- NPAS3 (neuronal PAS domain protein 3): ExTRI2 (1 up, 1 down); PMID 37352720, 37838570
- PPARA (peroxisome proliferator activated receptor alpha): ExTRI2 (0 up, 2 down); PMID 25329697, 15500444, 36429023
- PPARGC1A (PPARG coactivator 1 alpha): ExTRI2; PMID 36429023
- RBM3 (RNA binding motif protein 3): ExTRI2; PMID 15075239
- RELB (RELB proto-oncogene, NF-kB subunit): ExTRI2, TRRUST; PMID 17900530, 25201625
- S100A1 (S100 calcium binding protein A1): ExTRI2; PMID 17105764
- S100A10 (S100 calcium binding protein A10): ExTRI2; PMID 17105764
- S100A8 (S100 calcium binding protein A8): ExTRI2; PMID 17105764
- S100A9 (S100 calcium binding protein A9): ExTRI2; PMID 17105764
- SLPI (secretory leukocyte peptidase inhibitor): ExTRI2; PMID 17105764
- TAS2R64P (taste 2 receptor member 64, pseudogene): ExTRI2; PMID 22235307
- TH (tyrosine hydroxylase): ExTRI2, SIGNOR (1 up, 4 down); PMID 17457889, 20143408
- TNF (tumor necrosis factor): GEREDB; PMID 15627257

Targets with no sign in the literature, given a positive sign by the database's default rules (46):
- BCL6 (BCL6 transcription repressor): ExTRI2; PMID 25769544
- BDNF (brain derived neurotrophic factor): ExTRI2; PMID 32378708
- BGLT3 (beta globin locus transcript 3): ExTRI2; PMID 36224385
- BHLHE40 (basic helix-loop-helix family member e40): ExTRI2, TRRUST, TFactS, DoRothEA_A; PMID 12354771, 37028593
- BRCA1 (BRCA1 DNA repair associated): TRRUST; PMID 16567799
- CCL5 (C-C motif chemokine ligand 5): ExTRI2; PMID 25201625
- CSF3 (colony stimulating factor 3): ExTRI2; PMID 24329418
- DBP (D-box binding PAR bZIP transcription factor): ExTRI2; PMID 23567972
- EGF (epidermal growth factor): ExTRI2; PMID 25068796
- EGLN2 (egl-9 family hypoxia inducible factor 2): ExTRI2, TRRUST, GEREDB; PMID 15178343
- ENO1 (enolase 1): ExTRI2; PMID 35935045
- ERVH48-1 (endogenous retrovirus group 48 member 1, envelope): ExTRI2; PMID 37028593
- EZH2 (enhancer of zeste 2 polycomb repressive complex 2 subunit): ExTRI2; PMID 20478051
- FGF1 (fibroblast growth factor 1): ExTRI2; PMID 26944191
- FMO3 (flavin containing dimethylaniline monoxygenase 3): ExTRI2; PMID 20570689
- FOXE1 (forkhead box E1): ExTRI2; PMID 25652407
- FOXQ1 (forkhead box Q1): ExTRI2; PMID 23196670
- GAD1 (glutamate decarboxylase 1): TRRUST; PMID 18335162
- GPR35 (G protein-coupled receptor 35): ExTRI2; PMID 24095869
- HDAC1 (histone deacetylase 1): ExTRI2; PMID 22505606
- HDAC2 (histone deacetylase 2): ExTRI2; PMID 22505606
- HDAC3 (histone deacetylase 3): ExTRI2; PMID 22505606
- HGF (hepatocyte growth factor): ExTRI2; PMID 25068796, 24329418
- IL10RA (interleukin 10 receptor subunit alpha): GOA; PMID 29454749
- IL25 (interleukin 25): ExTRI2; PMID 29672862
- KDM6B (lysine demethylase 6B): ExTRI2; PMID 24552709
- MEF2B (myocyte enhancer factor 2B): ExTRI2; PMID 25769544
- METTL1 (methyltransferase 1, tRNA methylguanosine): ExTRI2; PMID 35217794
- MFSD2A (MFSD2 lysolipid transporter A, lysophospholipid): ExTRI2, TRRUST, NTNU Curated; PMID 21736709
- NFIL3 (nuclear factor, interleukin 3 regulated): ExTRI2; PMID 23567972
- NOTCH1 (notch receptor 1): ExTRI2; PMID 32545442
- PEX14 (peroxisomal biogenesis factor 14): ExTRI2; PMID 32159609
- PFKFB3 (6-phosphofructo-2-kinase/fructose-2,6-biphosphatase 3): ExTRI2; PMID 23333658
- PGR (progesterone receptor): ExTRI2; PMID 10619402
- PLA2G4A (phospholipase A2 group IVA): ExTRI2; PMID 16893914
- PRDX2 (peroxiredoxin 2): Pavlidis2021; PMID 26837221
- SENP2 (SUMO specific peptidase 2): TFactS
- SIM1 (SIM bHLH transcription factor 1): NTNU Curated; PMID 14660629
- SLC2A12 (solute carrier family 2 member 12): ExTRI2; PMID 37940066
- SLC7A5 (solute carrier family 7 member 5): ExTRI2; PMID 26944194
- SUMO1 (small ubiquitin like modifier 1): TFactS
- TGFB2 (transforming growth factor beta 2): ExTRI2; PMID 26944191
- TP53 (tumor protein p53): ExTRI2; PMID 26909609
- TRAF6 (TNF receptor associated factor 6): ExTRI2; PMID 32344511
- TSLP (thymic stromal lymphopoietin): ExTRI2; PMID 29672862
- ZBTB7B (zinc finger and BTB domain containing 7B): ExTRI2; PMID 22981438

Regulator: ARNT (aryl hydrocarbon receptor nuclear translocator)
